A biochemical reaction

Equation:
4-Hydroxyphenylethanol + UDP-glucose <=> Salidroside + UDP

Compounds:
- UDP (C00015, C9H14N2O12P2)
- UDP-glucose (C00029, C15H24N2O17P2)
- 4-Hydroxyphenylethanol (C06044, C8H10O2)
- Salidroside (C06046, C14H20O7)

Substrate-product pairs:
- UDP / UDP-glucose (RC00005)
- 4-Hydroxyphenylethanol / Salidroside (RC00059)

Pathways:
- Tyrosine metabolism (map00350)
- Metabolic pathways (map01100)

This reaction is UDP-glucose:4-hydroxyphenylethanol 1-O-beta-D-glucosyltransferase.
KEGG reaction R05083

Enzymes:
- (EC 2.4.1.-)
